Organism: Xenopus laevis (African clawed frog)

Sub-pathway: L-glutamate from L-proline
Step 1 of 2: Hydroxyproline dehydrogenase, gene prodh2, UniProt Q6PAY6, EC 1.5.5.3, 1.5.5.2
  trans-4-hydroxy-L-proline + a quinone = (3R,5S)-1-pyrroline-3-hydroxy-5-carboxylate + a quinol + H(+) [RHEA:52512]
  ubiquinone-10 + trans-4-hydroxy-L-proline => (3R,5S)-1-pyrroline-3-hydroxy-5-carboxylate + ubiquinol-10 + H(+) [RHEA:52516]
  L-proline + a quinone = (S)-1-pyrroline-5-carboxylate + a quinol + H(+) [RHEA:23784]
  Cofactors: FAD
  Function: Dehydrogenase that converts trans-4-L-hydroxyproline to delta-1-pyrroline-3-hydroxy-5-carboxylate (Hyp) using a quinone as the terminal electron acceptor. Can also use proline as a substrate but with a very much lower efficiency. Does not react with other diastereomers of Hyp: trans-4-D-hydroxyproline and cis-4-L-hydroxyproline.

Pathway: L-proline degradation into L-glutamate (amino-acid degradation) in Xenopus laevis (African clawed frog).
